Organism: Mus musculus

Ligands in cell-cell communication lists:
1. Wnt2 (Protein Wnt-2): listed by Baccin 2020, Cain 2020, CellTalkDB, ConnectomeDB2025, NicheNet v1, OmniPath ligrecextra, Skelly 2018, Yuzwa 2016; inferred from the human pair; predicted; stimulation; Cytokine; secreted ligand; curators' verdict: correct; PMID 12138115, 23331499, 19038973
2. Wnt7a (Protein Wnt-7a): listed by Baccin 2020, Cain 2020, CellTalkDB, ConnectomeDB2025, NicheNet v1, OmniPath ligrecextra, Skelly 2018, Yuzwa 2016; inferred from the human pair; predicted; stimulation; Cytokine; secreted ligand; curators' verdict: not expressed; PMID 25408172, 15705594
3. Wnt1 (Proto-oncogene Wnt-1): listed by Baccin 2020, Cain 2020, CellTalkDB, NicheNet v1, OmniPath ligrecextra, Skelly 2018, Yuzwa 2016; stimulation; Cytokine; secreted ligand; curators' verdict: not expressed; PMID 9147651
4. Wnt5a (Protein Wnt-5a): listed by CellChatDB v2, CellTalkDB, ConnectomeDB2025, LIANA mouse consensus, OmniPath ligrecextra; ncWNT signalling; secreted signaling; KEGG: mmu04310; stimulation; PMID 27402827
5. Wnt11 (Protein Wnt-11): listed by CellChatDB v2, LIANA mouse consensus, OmniPath ligrecextra; ncWNT signalling; secreted signaling; KEGG: mmu04310; stimulation
6. Wnt5b (Protein Wnt-5b): listed by CellChatDB v2, OmniPath ligrecextra; ncWNT signalling; secreted signaling; KEGG: mmu04310; stimulation
7. Wnt9a (Protein Wnt-9a): listed by CellTalkDB, ConnectomeDB2025; inferred from the human pair; PMID 31110287, 18513713
8. Ror1 (Inactive tyrosine-protein kinase transmembrane receptor ROR1): listed by OmniPath ligrecextra; stimulation
9. Ror2 (Tyrosine-protein kinase transmembrane receptor ROR2): listed by OmniPath ligrecextra; stimulation
10. Ryk (Inactive tyrosine-protein kinase RYK): listed by OmniPath ligrecextra; stimulation

Receptor: Fzd9
Protein name: Frizzled-9